MNXR182893: phosphatidylethanolamine 1-acylhydrolase

Reaction: a 2-acyl-sn-glycero-3-phosphoethanolamine + Fatty acid = phosphatidylethanolamine + H2O
Not balanced or not checked.
Compounds:
- a 2-acyl-sn-glycero-3-phosphoethanolamine (MNXM101606; chebi:65213), C6H13NO7P*, charge 0, SMILES [*]C(=O)O[C@H](CO)COP(=O)([O-])OCC[NH3+]
- Fatty acid (MNXM739622; seedM:cpd19000), CHO2*, charge 0, SMILES [*]C(=O)O[H]
- phosphatidylethanolamine (MNXM115; chebi:16038), C7H12NO8P*2, charge 0, SMILES [*]C(=O)OCC(COP(=O)(O)OCCN)OC([*])=O
- H2O (WATER; mnx:WATER), H2O, charge 0, SMILES [H]O[H]

The same reaction in each source database:
- ModelSEED rxn39321 (phosphatidylethanolamine 1-acylhydrolase): H2O + Phosphatidylethanolamine = H+ + L-1-Lysophosphatidylethanolamine + Fatty acid
